CHRNA7 (cholinergic receptor, nicotinic, alpha 7)
Signalling relations curated in SPIKE. Organism: Homo sapiens.

- Interacts with: ADCY6 (IP) [PMID 16713569]; APP (Y2H) [PMID 17145710]; ATP6V0A4 [PMID 10681545]